MNXR156580: Lipopolysaccharide with a long O-antigenconsisting of 15 repeat unitsgroup O:7 export

Reaction: Extracellular lipopolysaccharide group O:7 with a long O antigen polysaccharide (MNXM1092200) [side 1] = Extracellular lipopolysaccharide group O:7 with a long O antigen polysaccharide (MNXM1092200) [side 2]
Mass and charge balanced. Transport between compartments.
Compounds:
- Extracellular lipopolysaccharide group O:7 with a long O antigen polysaccharide (MNXM1092200; biggM:LPS7__L)

The same reaction in each source database:
- BiGG EX_LPS7__L_e (Lipopolysaccharide with a long O-antigenconsisting of 15 repeat unitsgroup O:7 export): Extracellular lipopolysaccharide group O:7 with a long O antigen polysaccharide [model boundary] = Extracellular lipopolysaccharide group O:7 with a long O antigen polysaccharide [extracellular]
- BiGG LPS7TL (Lipopolysaccharide with long O-antigen consisting of 25 repeat units group O:7 lpt translocase via ATP binding cassette): Extracellular lipopolysaccharide group O:7 with a long O antigen polysaccharide [extracellular] = Extracellular lipopolysaccharide group O:7 with a long O antigen polysaccharide [periplasm]
